Possible Homo sapiens genes, matched automatically to the figure's text: F11

Caption: A) Schematic of the bifurcation of pyruvate metabolism that is prevalent in the mammalian cells (green and red arrow) and bacteria (blue arrow). The green arrow denotes the predominant fate of pyruvate in normal functioning mammalian cells. The red arrow denotes the glycolytic phenotype exhibited by most malignant tumors and the blue arrows indicates the primary pathway of wild type bacterial cells. B) C1 and C2 labeled co-polarized pyruvate was injected into mammalian cells or E. coli. The top spectrum is that of E. coli, a representative gram Gram-negative pathogen. The bacterial cell metabolism clearly depicts the formation of acetate. In contrast, the bottom two spectra corresponding to renal cell cancer and activated macrophages do not have any acetate signal. Furthermore, characteristic mammalian cell metabolism is demonstrated by the lactate signal arising from the C1 pyruvate representative of glycolysis.
Paper: Detection of bacteria-specific metabolism using hyperpolarized [2-13C] pyruvate. Renuka Sriram, et al. ACS Infect Dis. 2018 May 11;4(5):797-805. PMC6008482, F4
Pathway figure: Detection of bacteria-specific metabolism using hyperpolarized [2-13C] pyruvate
